Organism: Homo sapiens

Steps:

Reaction 1: Hydrolysis
Reaction: GTP → GDP
Location: plasma membrane (extrinsic to internal side of plasma membrane)
Enzyme or catalyst: G alpha s [integral component of plasma membrane]
Regulated by: RGS
Where:
  G alpha s: any of GNAS
  RGS: any of RGS1, RGS17, RGS20, RGS12, RGS13, RGS16, RGS5, RGS3, RGS19, RGS8, RGS4, RGS14, RGS9, RGS2, RGS10, RGS11, RGS18, RGS7, RGS6
References, PMID: 11604548

Genes (20): GNAS, RGS1, RGS10, RGS11, RGS12, RGS13, RGS14, RGS16, RGS17, RGS18, RGS19, RGS2, RGS20, RGS3, RGS4, RGS5, RGS6, RGS7, RGS8, RGS9

Name of the pathway: Negative regulation of (G alpha GDP-GTP exchange signaling) ( GPCR signaling (G alpha s, PKA and ERK) )
INOH (Pathway Commons 12) MI0019610

References, PMID: 14734786